Reaction: H2O2 + Methylhydroquinone <-> 2 H2O + Methyl-1,4-benzoquinone (SABIO-RK)

Bjerkandera adusta: versatile peroxidase (EC 1.11.1.16). Source: A study on reducing substrates of manganese-oxidizing peroxidases from Pleurotus eryngii and Bjerkandera adusta (PMID 9654123).
  - Methylhydroquinone + H2O2 => Methyl-1,4-benzoquinone + H2O; rate law Michaelis-Menten; pH 3.5; concentration(H2O2) 0.0001 M, Vmax 0.0002667 mol s^-1 g^-1, Km(Methylhydroquinone) 3e-06 M
Pleurotus eryngii: versatile peroxidase (EC 1.11.1.16), vpl2 (O94753). Source: A study on reducing substrates of manganese-oxidizing peroxidases from Pleurotus eryngii and Bjerkandera adusta (PMID 9654123).
  - H2O2 + Methylhydroquinone => H2O + Methyl-1,4-benzoquinone; rate law Michaelis-Menten; pH 3.5; concentration(H2O2) 0.0001 M, Km(Methylhydroquinone) 6e-06 M, Vmax 0.0002833 mol s^-1 g^-1